sodium arsenite (part 22 of 23)
Mus musculus, Comparative Toxicogenomics Database, MeSH C017947

- sodium arsenite affects prostaglandin metabolic process, in Brain (PMID 25065748)
- [sodium arsenite affects prostaglandin metabolic process] which results in decreased abundance of 9-deoxy-delta-9-prostaglandin D2, in Brain (PMID 25065748)
- [sodium arsenite affects prostaglandin metabolic process] which results in decreased abundance of Dinoprost, in Brain (PMID 25065748)
- [sodium arsenite affects prostaglandin metabolic process] which results in decreased abundance of Prostaglandin D2, in Brain (PMID 25065748)
- sodium arsenite results in decreased protein folding, in Liver, Mitochondria (PMID 31251452)
- [CPEB4 gene mutant form co-treated with CPEB2 gene mutant form] inhibits the reaction [sodium arsenite results in increased protein localization to cytoplasmic stress granule], in Embryo, Mammalian, Fibroblasts (PMID 25237887)
- [CPEB4 gene mutant form co-treated with CPEB2 gene mutant form] inhibits the reaction [[sodium arsenite results in increased protein localization to cytoplasmic stress granule] which affects the localization of SORBS3 protein], in Embryo, Mammalian, Fibroblasts (PMID 25237887)
- N,N,N',N'-tetrakis(2-pyridylmethyl)ethylenediamine inhibits the reaction [sodium arsenite results in increased protein localization to cytoplasmic stress granule], in Hippocampus, Neurons, Cell Line, Transformed (PMID 29298433)
- N,N,N',N'-tetrakis(2-pyridylmethyl)ethylenediamine inhibits the reaction [[sodium arsenite results in increased protein localization to cytoplasmic stress granule] which affects the localization of TIA1 protein], in Hippocampus, Neurons, Cell Line, Transformed (PMID 29298433)
- pyrithione zinc promotes the reaction [sodium arsenite results in increased protein localization to cytoplasmic stress granule], in Hippocampus, Neurons, Cell Line, Transformed (PMID 29298433)
- pyrithione zinc promotes the reaction [[sodium arsenite results in increased protein localization to cytoplasmic stress granule] which affects the localization of TIA1 protein], in Hippocampus, Neurons, Cell Line, Transformed (PMID 29298433)
- sodium arsenite results in increased protein localization to cytoplasmic stress granule, in Hippocampus, Neurons, Cell Line, Transformed (PMID 29298433)
- sodium arsenite results in increased protein localization to cytoplasmic stress granule, in Neural Stem Cells, Cell Line, Tumor, Hybrid Cells (PMID 24231679)
- [sodium arsenite results in increased protein localization to cytoplasmic stress granule] which affects the localization of G3BP1 protein, in Hippocampus, Neurons, Cell Line, Transformed (PMID 29298433)
- [sodium arsenite results in increased protein localization to cytoplasmic stress granule] which affects the localization of TIA1 protein, in Hippocampus, Neurons, Cell Line, Transformed (PMID 29298433)
- [sodium arsenite results in increased protein localization to cytoplasmic stress granule] which affects the localization of TIAL1 protein, in Hippocampus, Neurons, Cell Line, Transformed (PMID 29298433)
- [sodium arsenite results in increased protein localization to cytoplasmic stress granule] which affects the localization of YBX1 protein, in Neural Stem Cells, Cell Line, Tumor, Hybrid Cells (PMID 24231679)
- biochanin A inhibits the reaction [[sodium arsenite co-treated with Potassium Dichromate] results in increased protein modification process], in Brain (PMID 35547012)
- [coenzyme Q10 co-treated with biochanin A co-treated with Phloretin] inhibits the reaction [[sodium arsenite co-treated with Potassium Dichromate] results in increased protein modification process], in Brain (PMID 35547012)
- Phloretin inhibits the reaction [[sodium arsenite co-treated with Potassium Dichromate] results in increased protein modification process], in Brain (PMID 35547012)
- [sodium arsenite co-treated with Potassium Dichromate] results in increased protein modification process, in Brain (PMID 35547012)
- sodium arsenite results in increased protein modification process, in Brain (PMID 35547012)
- biochanin A inhibits the reaction [[sodium arsenite co-treated with Potassium Dichromate] results in increased protein oxidation], in Liver (PMID 39177155)
- biochanin A inhibits the reaction [[sodium arsenite results in increased abundance of Arsenic] which results in increased protein oxidation], in Liver (PMID 33410021)
- biochanin A inhibits the reaction [[sodium arsenite results in increased abundance of Arsenic] which results in increased protein oxidation], in Brain (PMID 33410021)
- coenzyme Q10 inhibits the reaction [[sodium arsenite co-treated with Potassium Dichromate] results in increased protein oxidation], in Liver (PMID 39177155)
- epigallocatechin gallate inhibits the reaction [[sodium arsenite results in increased abundance of Arsenic] which results in increased protein oxidation], in Lung (PMID 33410021)
- epigallocatechin gallate inhibits the reaction [[sodium arsenite results in increased abundance of Arsenic] which results in increased protein oxidation], in Brain (PMID 33410021)
- Melatonin inhibits the reaction [sodium arsenite results in increased protein oxidation], in Kidney (PMID 29763682)
- [Phloretin co-treated with biochanin A co-treated with coenzyme Q10] inhibits the reaction [[sodium arsenite co-treated with Potassium Dichromate] results in increased protein oxidation], in Liver (PMID 39177155)
- Phloretin inhibits the reaction [[sodium arsenite results in increased abundance of Arsenic] which results in increased protein oxidation], in Testis (PMID 33410021)
- Phloretin inhibits the reaction [[sodium arsenite results in increased abundance of Arsenic] which results in increased protein oxidation], in Brain (PMID 33410021)
- salvin inhibits the reaction [sodium arsenite results in increased protein oxidation], in Hepatocytes, Cells, Cultured (PMID 29854073)
- salvin inhibits the reaction [sodium arsenite results in increased protein oxidation], in Liver (PMID 29854073)
- [sodium arsenite co-treated with Potassium Dichromate] results in increased protein oxidation, in Liver (PMID 39177155)
- [[sodium arsenite results in increased abundance of Arsenic] which co-treated with biochanin A] results in decreased protein oxidation, in Kidney (PMID 33410021)
- [sodium arsenite results in increased abundance of Arsenic] which results in increased protein oxidation, in Liver (PMID 33410021)
- [sodium arsenite results in increased abundance of Arsenic] which results in increased protein oxidation, in Lung (PMID 33410021)
- [sodium arsenite results in increased abundance of Arsenic] which results in increased protein oxidation, in Testis (PMID 33410021)
- [sodium arsenite results in increased abundance of Arsenic] which results in increased protein oxidation, in Brain (PMID 33410021)
- sodium arsenite results in increased protein oxidation, in Liver (PMID 29854073)
- sodium arsenite results in increased protein oxidation, in Kidney (PMID 29763682)
- sodium arsenite results in increased protein oxidation, in Hepatocytes, Cells, Cultured (PMID 29854073)
- sodium arsenite results in increased protein ubiquitination, in Epithelial Cells, Cells, Cultured (PMID 20336670)
- sodium arsenite inhibits the reaction [anthrax toxin results in increased pyroptosis], in Bone Marrow, Cells, Cultured (PMID 24337744)
- sodium arsenite inhibits the reaction [anthrax toxin results in increased pyroptosis], in Macrophages, Cell Line (PMID 24337744)
- [andrographolide co-treated with Polylactic Acid-Polyglycolic Acid Copolymer] inhibits the reaction [sodium arsenite results in increased reactive oxygen species biosynthetic process], in Liver (PMID 26485141)
- andrographolide inhibits the reaction [sodium arsenite results in increased reactive oxygen species biosynthetic process], in Liver (PMID 26485141)
- [APOE protein affects the susceptibility to sodium arsenite] which results in increased reactive oxygen species biosynthetic process, in Sinus of Valsalva (PMID 28728140)
- [APOE protein affects the susceptibility to sodium arsenite] which results in increased reactive oxygen species biosynthetic process, in Bone Marrow, Macrophages, Cells, Cultured (PMID 28728140)
- [APOE protein affects the susceptibility to sodium arsenite] which results in increased reactive oxygen species biosynthetic process, in Lung, Endothelial Cells, Cells, Cultured (PMID 28728140)
- [APOE protein affects the susceptibility to sodium arsenite] which results in increased reactive oxygen species biosynthetic process, in Aorta, Thoracic, Myocytes, Smooth Muscle, Cells, Cultured (PMID 28728140)
- AS3MT protein affects the reaction [[APOE protein affects the susceptibility to sodium arsenite] which results in increased reactive oxygen species biosynthetic process], in Sinus of Valsalva (PMID 28728140)
- AS3MT protein affects the reaction [[APOE protein affects the susceptibility to sodium arsenite] which results in increased reactive oxygen species biosynthetic process], in Bone Marrow, Macrophages, Cells, Cultured (PMID 28728140)
- AS3MT protein affects the reaction [[APOE protein affects the susceptibility to sodium arsenite] which results in increased reactive oxygen species biosynthetic process], in Lung, Endothelial Cells, Cells, Cultured (PMID 28728140)
- AS3MT protein affects the reaction [[APOE protein affects the susceptibility to sodium arsenite] which results in increased reactive oxygen species biosynthetic process], in Aorta, Thoracic, Myocytes, Smooth Muscle, Cells, Cultured (PMID 28728140)
- Curcumin affects the reaction [sodium arsenite results in increased reactive oxygen species biosynthetic process], in 3T3 Cells (PMID 30934151)
- Dietary Fats promotes the reaction [sodium arsenite results in increased reactive oxygen species biosynthetic process], in Heart (PMID 29387111)
- NFE2L2 protein affects the reaction [sodium arsenite results in increased reactive oxygen species biosynthetic process], in RAW 264.7 Cells (PMID 30742845)
- salvin inhibits the reaction [sodium arsenite results in increased reactive oxygen species biosynthetic process], in Hepatocytes, Cells, Cultured (PMID 29854073)
- salvin inhibits the reaction [sodium arsenite results in increased reactive oxygen species biosynthetic process], in Liver, Intracellular Space (PMID 29854073)
- [sodium arsenite co-treated with Dietary Fats] results in increased reactive oxygen species biosynthetic process, in Liver (PMID 30097599)
- sodium arsenite promotes the reaction [Dietary Fats results in increased reactive oxygen species biosynthetic process], in Liver, Mitochondria (PMID 29755549)
- sodium arsenite promotes the reaction [Dietary Fats results in increased reactive oxygen species biosynthetic process], in Erythrocytes (PMID 28593471)
- sodium arsenite promotes the reaction [Dietary Fats results in increased reactive oxygen species biosynthetic process], in Erythrocytes, Mitochondria (PMID 28593471)
- sodium arsenite results in increased reactive oxygen species biosynthetic process, in Liver (PMID 26485141, 30097599)
- sodium arsenite results in increased reactive oxygen species biosynthetic process, in Testis (PMID 30278210)
- sodium arsenite results in increased reactive oxygen species biosynthetic process, in Liver, Mitochondria (PMID 29755549)
- sodium arsenite results in increased reactive oxygen species biosynthetic process, in Erythrocytes, Mitochondria (PMID 28593471)
- sodium arsenite results in increased reactive oxygen species biosynthetic process, in RAW 264.7 Cells (PMID 30742845)
- sodium arsenite results in increased reactive oxygen species biosynthetic process, in Heart (PMID 29387111)
- sodium arsenite results in increased reactive oxygen species biosynthetic process, in Embryo, Mammalian, Stem Cells, Cell Line (PMID 28370166)
- sodium arsenite results in increased reactive oxygen species biosynthetic process, in Hepatocytes, Cells, Cultured (PMID 29854073)
- sodium arsenite results in increased reactive oxygen species biosynthetic process, in Liver, Intracellular Space (PMID 29854073)
- sodium arsenite results in increased reactive oxygen species biosynthetic process, in Kidney (PMID 29763682)
- sodium arsenite results in increased reactive oxygen species biosynthetic process, in 3T3 Cells (PMID 30934151)
- tempol inhibits the reaction [[APOE protein affects the susceptibility to sodium arsenite] which results in increased reactive oxygen species biosynthetic process], in Bone Marrow, Macrophages, Cells, Cultured (PMID 28728140)
- 2-aminoethoxydiphenyl borate inhibits the reaction [[[Adenosine Triphosphate co-treated with [sodium arsenite results in increased abundance of arsenite]] affects reactive oxygen species metabolic process] which results in increased abundance of Reactive Oxygen Species], in Myoblasts, Cell Line, Mitochondria (PMID 34453993)
- 2-aminoethoxydiphenyl borate inhibits the reaction [[[sodium arsenite results in increased abundance of arsenite] which affects reactive oxygen species metabolic process] which results in increased abundance of Reactive Oxygen Species], in Muscle Fibers, Skeletal, Cell Line, Intracellular Space (PMID 34453993)
- 2-aminoethoxydiphenyl borate inhibits the reaction [[[sodium arsenite results in increased abundance of arsenite] which affects reactive oxygen species metabolic process] which results in increased abundance of Reactive Oxygen Species], in Muscle Fibers, Skeletal, Cell Line, Mitochondria (PMID 34453993)
- Acetylcysteine inhibits the reaction [[sodium arsenite affects reactive oxygen species metabolic process] which results in increased abundance of Reactive Oxygen Species], in Leydig Cells, Cell Line, Tumor, Intracellular Space (PMID 36000705)
- [Adenosine Triphosphate co-treated with [sodium arsenite results in increased abundance of arsenite]] affects reactive oxygen species metabolic process, in Myoblasts, Cell Line, Mitochondria (PMID 34453993)
- [[Adenosine Triphosphate co-treated with [sodium arsenite results in increased abundance of arsenite]] affects reactive oxygen species metabolic process] which results in increased abundance of Reactive Oxygen Species, in Myoblasts, Cell Line, Mitochondria (PMID 34453993)
- epigallocatechin gallate inhibits the reaction [[[sodium arsenite results in increased abundance of Arsenic] which affects reactive oxygen species metabolic process] which results in increased abundance of Reactive Oxygen Species], in Lymphocytes, Intracellular Space (PMID 31350662)
- Minocycline inhibits the reaction [[[sodium arsenite results in increased abundance of Arsenic] which affects reactive oxygen species metabolic process] which results in increased abundance of Reactive Oxygen Species], in Brain, Microglia (PMID 35351628)
- pterostilbene inhibits the reaction [[sodium arsenite affects reactive oxygen species metabolic process] which results in increased abundance of Reactive Oxygen Species], in Epidermal Cells, Cell Line, Intracellular Space (PMID 31139082)
- Ru 360 inhibits the reaction [[[Adenosine Triphosphate co-treated with [sodium arsenite results in increased abundance of arsenite]] affects reactive oxygen species metabolic process] which results in increased abundance of Reactive Oxygen Species], in Myoblasts, Cell Line, Mitochondria (PMID 34453993)
- Ru 360 inhibits the reaction [[[sodium arsenite results in increased abundance of arsenite] which affects reactive oxygen species metabolic process] which results in increased abundance of Reactive Oxygen Species], in Muscle Fibers, Skeletal, Cell Line, Intracellular Space (PMID 34453993)
- Ru 360 inhibits the reaction [[[sodium arsenite results in increased abundance of arsenite] which affects reactive oxygen species metabolic process] which results in increased abundance of Reactive Oxygen Species], in Muscle Fibers, Skeletal, Cell Line, Mitochondria (PMID 34453993)
- Ryanodine inhibits the reaction [[[sodium arsenite results in increased abundance of arsenite] which affects reactive oxygen species metabolic process] which results in increased abundance of Reactive Oxygen Species], in Muscle Fibers, Skeletal, Cell Line, Intracellular Space (PMID 34453993)
- Ryanodine inhibits the reaction [[[sodium arsenite results in increased abundance of arsenite] which affects reactive oxygen species metabolic process] which results in increased abundance of Reactive Oxygen Species], in Muscle Fibers, Skeletal, Cell Line, Mitochondria (PMID 34453993)
- salvianolic acid A inhibits the reaction [[[sodium arsenite results in increased abundance of Arsenic] which results in increased reactive oxygen species metabolic process] which results in increased abundance of Reactive Oxygen Species], in Kidney (PMID 37879473)
- sodium arsenite affects reactive oxygen species metabolic process, in Epidermal Cells, Cell Line, Intracellular Space (PMID 31139082)
- sodium arsenite affects reactive oxygen species metabolic process, in Leydig Cells, Cell Line (PMID 30207182)
- sodium arsenite affects reactive oxygen species metabolic process, in Sertoli Cells, Cell Line (PMID 30207182)
- sodium arsenite affects reactive oxygen species metabolic process, in Leydig Cells, Cell Line, Tumor, Intracellular Space (PMID 36000705)
- [sodium arsenite affects reactive oxygen species metabolic process] which results in increased abundance of Reactive Oxygen Species, in Epidermal Cells, Cell Line, Intracellular Space (PMID 31139082)
- [sodium arsenite affects reactive oxygen species metabolic process] which results in increased abundance of Reactive Oxygen Species, in Leydig Cells, Cell Line (PMID 30207182)
- [sodium arsenite affects reactive oxygen species metabolic process] which results in increased abundance of Reactive Oxygen Species, in Sertoli Cells, Cell Line (PMID 30207182)
- [sodium arsenite affects reactive oxygen species metabolic process] which results in increased abundance of Reactive Oxygen Species, in Leydig Cells, Cell Line, Tumor, Intracellular Space (PMID 36000705)
- [sodium arsenite results in increased abundance of Arsenic] which affects reactive oxygen species metabolic process, in Lymphocytes, Intracellular Space (PMID 31350662)
- [sodium arsenite results in increased abundance of Arsenic] which affects reactive oxygen species metabolic process, in Leydig Cells, Cell Line (PMID 35714946)
- [sodium arsenite results in increased abundance of Arsenic] which affects reactive oxygen species metabolic process, in Sertoli Cells, Cell Line (PMID 35714946)
- [sodium arsenite results in increased abundance of Arsenic] which affects reactive oxygen species metabolic process, in Brain, Microglia (PMID 35351628, 35777461)
- [[sodium arsenite results in increased abundance of Arsenic] which affects reactive oxygen species metabolic process] which results in increased abundance of Hydrogen Peroxide, in Leydig Cells, Cell Line (PMID 35714946)
- [[sodium arsenite results in increased abundance of Arsenic] which affects reactive oxygen species metabolic process] which results in increased abundance of Hydrogen Peroxide, in Sertoli Cells, Cell Line (PMID 35714946)
- [[sodium arsenite results in increased abundance of Arsenic] which affects reactive oxygen species metabolic process] which results in increased abundance of Hydroxyl Radical, in Leydig Cells, Cell Line (PMID 35714946)
- [[sodium arsenite results in increased abundance of Arsenic] which affects reactive oxygen species metabolic process] which results in increased abundance of Hydroxyl Radical, in Sertoli Cells, Cell Line (PMID 35714946)
- [[sodium arsenite results in increased abundance of Arsenic] which affects reactive oxygen species metabolic process] which results in increased abundance of Reactive Oxygen Species, in Lymphocytes, Intracellular Space (PMID 31350662)
- [[sodium arsenite results in increased abundance of Arsenic] which affects reactive oxygen species metabolic process] which results in increased abundance of Reactive Oxygen Species, in Brain, Microglia (PMID 35351628, 35777461)
- [sodium arsenite results in increased abundance of Arsenic] which results in increased reactive oxygen species metabolic process, in Kidney (PMID 37879473)
- [[sodium arsenite results in increased abundance of Arsenic] which results in increased reactive oxygen species metabolic process] which results in increased abundance of Reactive Oxygen Species, in Kidney (PMID 37879473)
- [sodium arsenite results in increased abundance of arsenite] which affects reactive oxygen species metabolic process, in Muscle Fibers, Skeletal, Cell Line, Intracellular Space (PMID 34453993)
- [sodium arsenite results in increased abundance of arsenite] which affects reactive oxygen species metabolic process, in Muscle Fibers, Skeletal, Cell Line, Mitochondria (PMID 34453993)
- [[sodium arsenite results in increased abundance of arsenite] which affects reactive oxygen species metabolic process] which results in decreased abundance of Reactive Oxygen Species, in Muscle Fibers, Skeletal, Cell Line, Mitochondria (PMID 34453993)
- [[sodium arsenite results in increased abundance of arsenite] which affects reactive oxygen species metabolic process] which results in increased abundance of Reactive Oxygen Species, in Muscle Fibers, Skeletal, Cell Line, Intracellular Space (PMID 34453993)
- [[sodium arsenite results in increased abundance of arsenite] which affects reactive oxygen species metabolic process] which results in increased abundance of Reactive Oxygen Species, in Muscle Fibers, Skeletal, Cell Line, Mitochondria (PMID 34453993)
- sodium arsenite results in increased reactive oxygen species metabolic process, in Pancreas (PMID 39675543)
- [sodium arsenite results in increased reactive oxygen species metabolic process] which results in increased abundance of Reactive Oxygen Species, in Pancreas (PMID 39675543)
- [Sodium Fluoride results in increased abundance of Fluorides] promotes the reaction [[[sodium arsenite results in increased abundance of Arsenic] which affects reactive oxygen species metabolic process] which results in increased abundance of Hydroxyl Radical], in Leydig Cells, Cell Line (PMID 35714946)
- [Streptozocin co-treated with sodium arsenite] results in increased reactive oxygen species metabolic process, in Pancreas (PMID 39675543)
- [[Streptozocin co-treated with sodium arsenite] results in increased reactive oxygen species metabolic process] which results in increased abundance of Reactive Oxygen Species, in Pancreas (PMID 39675543)
- sodium arsenite affects regulation of bile acid biosynthetic process, in Serum (PMID 25367288)
- [sodium arsenite affects regulation of bile acid biosynthetic process] which results in increased abundance of Taurine, in Serum (PMID 25367288)
- sodium arsenite affects regulation of cell cycle, in Embryonic Stem Cells, Cell Line (PMID 23143138)
- NR1H3 protein promotes the reaction [sodium arsenite results in increased regulation of cholesterol metabolic process], in Liver (PMID 37668303)
- sodium arsenite results in increased regulation of cholesterol metabolic process, in Liver (PMID 37668303)
- [sodium arsenite results in increased abundance of Arsenic] which affects regulation of collagen fibril organization, in Intestine, Small, Mucous Membrane (PMID 38310360)
- [sodium arsenite results in increased abundance of Arsenic] which affects regulation of defense response to virus by host, in Lung, Macrophages (PMID 32514536)
- [sodium arsenite results in increased abundance of Arsenic] which affects regulation of defense response to virus by host, in Lung, Neutrophils (PMID 32514536)
- [sodium arsenite results in increased abundance of Arsenic] which affects regulation of defense response to virus by host, in Lung, Killer Cells, Natural (PMID 32514536)
- [sodium arsenite results in increased abundance of Arsenic] which affects regulation of defense response to virus by host, in Lung, Macrophages, Alveolar (PMID 32514536)
- sodium arsenite results in decreased regulation of endocrine process, in Ovary, Ovarian Follicle (PMID 39490100)
- Ketoglutaric Acids inhibits the reaction [sodium arsenite affects regulation of fatty acid beta-oxidation], in Embryo, Mammalian, Liver (PMID 38359550)
- sodium arsenite affects regulation of fatty acid beta-oxidation, in Embryo, Mammalian, Liver (PMID 38359550)
- sodium arsenite results in increased regulation of fatty acid biosynthetic process, in Blood, Serum (PMID 37301390)
- sodium arsenite affects regulation of fatty acid metabolic process, in Liver (PMID 28283972)
- sodium arsenite affects regulation of fatty acid metabolic process, in Blood, Serum (PMID 37301390, 38906090)
- [sodium arsenite affects regulation of fatty acid metabolic process] which results in decreased abundance of Fatty Acids, Nonesterified, in Liver (PMID 28283972)
- sodium arsenite inhibits the reaction [Dietary Fats affects regulation of fatty acid metabolic process], in Liver (PMID 28283972)
- sodium arsenite inhibits the reaction [[Dietary Fats affects regulation of fatty acid metabolic process] which results in increased abundance of Fatty Acids, Nonesterified], in Liver (PMID 28283972)
- Ascorbic Acid inhibits the reaction [sodium arsenite affects regulation of glucose metabolic process], in Liver (PMID 38185084)
- sodium arsenite affects regulation of glucose metabolic process, in Liver (PMID 38185084)
- sodium arsenite affects regulation of glucose metabolic process, in Liver, Blood, Serum (PMID 37691128)
- sodium arsenite results in decreased regulation of glucose metabolic process, in Testis (PMID 38685555)
- sodium arsenite affects regulation of glycolytic process, in Serum (PMID 25367288)
- [sodium arsenite affects regulation of glycolytic process] which results in decreased abundance of Lactic Acid, in Serum (PMID 25367288)
- [sodium arsenite affects regulation of glycolytic process] which results in increased abundance of Glucose, in Serum (PMID 25367288)
- sodium arsenite inhibits the reaction [Amino Acids, Peptides, and Proteins affects regulation of immune response], in T-Lymphocytes, Cells, Cultured (PMID 17009048)
- [sodium arsenite results in increased abundance of Arsenic] which affects regulation of innate immune response, in Lung, Macrophages (PMID 32514536)
- [sodium arsenite results in increased abundance of Arsenic] which affects regulation of innate immune response, in Lung, Neutrophils (PMID 32514536)
- [sodium arsenite results in increased abundance of Arsenic] which affects regulation of innate immune response, in Lung, Killer Cells, Natural (PMID 32514536)
- [sodium arsenite results in increased abundance of Arsenic] which affects regulation of innate immune response, in Lung, Macrophages, Alveolar (PMID 32514536)
- A73025 inhibits the reaction [sodium arsenite affects regulation of lipid metabolic process], in Intestines (PMID 39653196)
- sodium arsenite affects regulation of lipid metabolic process, in Liver (PMID 25367288)
- sodium arsenite affects regulation of lipid metabolic process, in Blood, Serum (PMID 38906090)
- sodium arsenite affects regulation of lipid metabolic process, in Intestines (PMID 39653196)
- sodium arsenite affects regulation of lipid metabolic process, in Liver, Blood, Serum (PMID 37691128)
- [sodium arsenite affects regulation of lipid metabolic process] which results in increased abundance of Fatty Acids, in Liver (PMID 25367288)
- sodium arsenite affects regulation of metabolic process, in Cecum (PMID 33813003)
- Folic Acid inhibits the reaction [sodium arsenite affects regulation of mitochondrial membrane potential], in Cerebellum, Mitochondria (PMID 39720976)
- Melatonin inhibits the reaction [sodium arsenite affects regulation of mitochondrial membrane potential], in Kidney (PMID 29763682)
- sodium arsenite affects regulation of mitochondrial membrane potential, in Kidney (PMID 29763682)
- sodium arsenite affects regulation of mitochondrial membrane potential, in Cerebellum, Mitochondria (PMID 39720976)
- sodium arsenite affects regulation of mitotic cell cycle, in Blood Vessels, Endothelial Cells, Cell Line (PMID 16338954)
- sodium arsenite affects regulation of phosphatidylethanolamine metabolic process, in Blood, Serum (PMID 38906090)
- [bisphenol A co-treated with sodium arsenite] affects regulation of primary metabolic process, in Serum (PMID 30208560)
- [[bisphenol A co-treated with sodium arsenite] affects regulation of primary metabolic process] which affects the abundance of Amino Acids, in Serum (PMID 30208560)
- [[bisphenol A co-treated with sodium arsenite] affects regulation of primary metabolic process] which results in decreased abundance of Choline, in Serum (PMID 30208560)
- [[bisphenol A co-treated with sodium arsenite] affects regulation of primary metabolic process] which results in decreased abundance of Citric Acid, in Serum (PMID 30208560)
- [[bisphenol A co-treated with sodium arsenite] affects regulation of primary metabolic process] which results in decreased abundance of fumaric acid, in Serum (PMID 30208560)
- [[bisphenol A co-treated with sodium arsenite] affects regulation of primary metabolic process] which results in decreased abundance of Pyruvic Acid, in Serum (PMID 30208560)
